norketamine
Homo sapiens, Comparative Toxicogenomics Database, MeSH C033419

Norketamine analog results in increased expression of protein:
- SRR (PMID 24012499)
